Causal activity model. Organism: Saccharomyces cerevisiae S288C.

1. flavin-dependent sulfhydryl oxidase activity, enabled by ERV2 [direct assay: PMID 11584268]
   input: PDI1 [PMID 11584268]
   occurs in: endoplasmic reticulum membrane [PMID 11584268]
   part of: regulation of protein folding in endoplasmic reticulum [PMID 11584268]

Gene products: ERV2, PDI1

Model: enabled by ERV2 Scer